Pathway figure: Focused Review of Synthetic Applications of Lawesson’s Reagent in Organic Synthesis
Paper: A Focused Review of Synthetic Applications of Lawesson’s Reagent in Organic Synthesis. Hena Khatoon, et al. Molecules. 2021 Nov;26(22):6937. PMC8618327, S17

Caption: Synthetic pathway to prepare thioethers (48).
